# citrate transporter (citA, PA5476)

Organism: Pseudomonas aeruginosa PAO1
Location: Cytoplasmic Membrane
General function: transport, transmembrane transport
Specific function: transporter activity, transmembrane transporter activity

## Reactions
succinate[cytosol] + citrate[periplasm] => citrate[cytosol] + succinate[periplasm]

## Gene Ontology
Component: membrane; integral component of membrane
Function: transporter activity; transmembrane transporter activity
Process: transport; transmembrane transport